MNXR109170: R04857

Reaction: CO2 (MNXM13) + 5-aminoimidazole-4-carboxylic acid (MNXM4389) + NH4(+) (MNXM729302) = H(+) (MNXM1) + 5-ureidoimidazole-4-carboxylic acid (MNXM4401) + H2O (WATER)
Mass and charge balanced.
Compounds:
- CO2 (MNXM13; chebi:16526), CO2, charge 0, SMILES O=C=O
- 5-aminoimidazole-4-carboxylic acid (MNXM4389; chebi:28280), C4H5N3O2, charge 0, SMILES NC1=C(C(=O)O)N=CN1
- NH4(+) (MNXM729302; chebi:28938), H4N, charge 1, SMILES [H][N+]([H])([H])[H]
- H(+) (MNXM1; mnx:PROTON), H, charge 1, SMILES [H+]
- 5-ureidoimidazole-4-carboxylic acid (MNXM4401; chebi:27580), C5H6N4O3, charge 0, SMILES NC(=O)NC1=C(C(=O)O)N=CN1
- H2O (WATER; mnx:WATER), H2O, charge 0, SMILES [H]O[H]
EC numbers: 3.5.1; 3.5.3.-

The same reaction in each source database:
- KEGG R04857: 5-Ureido-4-imidazole carboxylate + H2O <=> 5-Amino-4-imidazole carboxylate + Ammonia + CO2
- MetaCyc R128-RXN: 5-ureidoimidazole-4-carboxylate + H2O + 2 H+ => 5-aminoimidazole-4-carboxylate + CO2 + ammonium
- ModelSEED rxn03323 (R04857): H2O + 2 H+ + 5-Ureido-4-imidazole carboxylate = CO2 + NH3 + 5-Amino-4-imidazole carboxylate
- ModelSEED rxn41134: H2O + 2 H+ + 5-Ureido-4-imidazole carboxylate = CO2 + 5-Amino-4-imidazole carboxylate + NH4+
